Possible Homo sapiens genes, matched automatically to the figure's text: WDTC1

Caption: (A) On the left—the bacteria bio-synthesis pathway for the production of the fatty acids, C16:0 and C18:0 through the repeated condensation of malonyl CoA with acetyl CoA []. (B) On the right—the fundamental processes of α-oxidation where the removal of one carbon produces an odd chain fatty acid [].
Paper: A Review of Odd-Chain Fatty Acid Metabolism and the Role of Pentadecanoic Acid (C15:0) and Heptadecanoic Acid (C17:0) in Health and Disease. Benjamin Jenkins, et al. Molecules. 2015 Feb;20(2):2425-2444. PMC6272531, F1
Pathway figure: On the left—the bacteria bio-synthesis pathway for the production of the fatty acids, C16:0 and C18:0 through the repeated condensation of malonyl CoA with acetyl CoA []
